chloride:hydrogen-peroxide oxidoreductase
KEGG reaction R00052

Equation:
Hydrogen peroxide + Alkane + Hydrochloric acid <=> RCl + 2 H2O

Compounds:
- H2O (C00001, H2O)
- Hydrogen peroxide (C00027, H2O2)
- Hydrochloric acid (C01327, HCl)
- RCl (C01334, ClR)
- Alkane (C01371, HR)

Substrate-product pairs:
- RCl / Alkane (RC02324)

Enzymes:
- chloride peroxidase (EC 1.11.1.10)
